Organism: Homo sapiens
Type: transporter
Location: Membrane; Multi-pass membrane protein
General function: Involved in transporter activity
Specific function: Mediates the Na(+)-independent transport of organic anions such as estrone-3-sulfate (PubMed:10873595). Mediates transport of prostaglandins (PG) E1 and E2, thyroxine (T4), deltorphin II, BQ-123 and vasopressin, but not DPDPE (a derivative of enkephalin lacking an N-terminal tyrosine residue), estrone-3- sulfate, taurocholate, digoxin nor DHEAS (PubMed:16971491)
Domains: Kazal_2 (PF07648), OATP (PF03137)

Associated metabolites:
Methotrexate (PMID 14631946); Penicillin G (PMID 10873595); Iloprost (PMID 14631946); Taurocholic acid (PMID 14631946); Deltorphin; Deltorphin II

Gene Ontology:
Component: cell part; membrane
Function: transporter activity
Process: establishment of localization; transport

References:
PMID 14702039, PMID 15489334, PMID 16572171, PMID 10873595, PMID 16971491

Protein: Solute carrier organic anion transporter family member 3A1 (gene SLCO3A1, UniProt Q9UIG8, HMDBP05562, locus 15q26); also called OATP-D, OATP-RP3, OATP3A1, OATPRP3, Organic anion transporter polypeptide-related protein 3, Organic anion-transporting polypeptide D, PGE1 transporter, Sodium-independent organic anion transporter D, Solute carrier family 21 member 11